RHEA:24624: threonine--tRNA ligase (part 3 of 3)

- Pseudomonas syringae pv. syringae: thrS, Threonine--tRNA ligase (P52833; by sequence model)
- Pseudomonas syringae pv. syringae (strain B728a): thrS, Threonine--tRNA ligase (Q4ZUG7; by sequence model)
- Pseudomonas syringae pv. tomato (strain ATCC BAA-871 / DC3000): thrS, Threonine--tRNA ligase (Q883H9; by sequence model)
- Pseudothermotoga lettingae (strain ATCC BAA-301 / DSM 14385 / NBRC 107922 / TMO) (Thermotoga lettingae): thrS, Threonine--tRNA ligase (A8F8Q8; by sequence model)
- Psychrobacter arcticus (strain DSM 17307 / VKM B-2377 / 273-4): thrS, Threonine--tRNA ligase (Q4FPW3; by sequence model)
- Psychrobacter cryohalolentis (strain ATCC BAA-1226 / DSM 17306 / VKM B-2378 / K5): thrS, Threonine--tRNA ligase (Q1Q809; by sequence model)
- Psychrobacter sp. (strain PRwf-1): thrS, Threonine--tRNA ligase (A5WHD5; by sequence model)
- Psychromonas ingrahamii (strain DSM 17664 / CCUG 51855 / 37): thrS, Threonine--tRNA ligase (A1SWU5; by sequence model)
- Pyrobaculum aerophilum (strain ATCC 51768 / DSM 7523 / JCM 9630 / CIP 104966 / NBRC 100827 / IM2): thrS, Threonine--tRNA ligase (Q8ZWK4; by sequence model)
- Pyrobaculum arsenaticum (strain DSM 13514 / JCM 11321 / PZ6): thrS, Threonine--tRNA ligase (A4WIW5; by sequence model)
- Pyrobaculum calidifontis (strain DSM 21063 / JCM 11548 / VA1): thrS, Threonine--tRNA ligase (A3MTU4; by sequence model)
- Pyrobaculum islandicum (strain DSM 4184 / JCM 9189 / GEO3): thrS, Threonine--tRNA ligase (A1RV82; by sequence model)
- Pyrobaculum neutrophilum (strain DSM 2338 / JCM 9278 / NBRC 100436 / V24Sta) (Thermoproteus neutrophilus): thrS, Threonine--tRNA ligase (B1YD09; by sequence model)
- Pyrococcus abyssi (strain GE5 / Orsay): thrS, Threonine--tRNA ligase (Q9UZ14; by sequence model)
- Pyrococcus furiosus (strain ATCC 43587 / DSM 3638 / JCM 8422 / Vc1): thrS, Threonine--tRNA ligase (Q8U176; by sequence model)
- Pyrococcus horikoshii (strain ATCC 700860 / DSM 12428 / JCM 9974 / NBRC 100139 / OT-3): thrS, Threonine--tRNA ligase (O58430; by sequence model)
- Ralstonia nicotianae (strain ATCC BAA-1114 / GMI1000) (Ralstonia solanacearum): thrS, Threonine--tRNA ligase (Q8XZ29; by sequence model)
- Ralstonia pickettii (strain 12J): thrS, Threonine--tRNA ligase (B2UGJ8; by sequence model)
- Rattus norvegicus (Rat): Tars1, Threonine--tRNA ligase 1, cytoplasmic (Q5XHY5; by similarity); Tars2, Threonine--tRNA ligase, mitochondrial (Q68FW7; by similarity)
- Rhizobium etli (strain ATCC 51251 / DSM 11541 / JCM 21823 / NBRC 15573 / CFN 42): thrS, Threonine--tRNA ligase (Q2K859; by sequence model)
- Rhizobium etli (strain CIAT 652): thrS, Threonine--tRNA ligase (B3PNV4; by sequence model)
- Rhizobium johnstonii (strain DSM 114642 / LMG 32736 / 3841) (Rhizobium leguminosarum bv. viciae): thrS, Threonine--tRNA ligase (Q1MGA7; by sequence model)
- Rhizobium leguminosarum bv. trifolii (strain WSM2304): thrS, Threonine--tRNA ligase (B5ZQK2; by sequence model)
- Rhizobium meliloti (strain 1021) (Ensifer meliloti) (Sinorhizobium meliloti): thrS, Threonine--tRNA ligase (Q92QB0; by sequence model)
- Rhizobium rhizogenes (strain K84 / ATCC BAA-868) (Agrobacterium radiobacter): thrS, Threonine--tRNA ligase (B9JFG4; by sequence model)
- Rhodococcus erythropolis (strain PR4 / NBRC 100887): thrS, Threonine--tRNA ligase (C0ZZ26; by sequence model)
- Rhodococcus jostii (strain RHA1): thrS, Threonine--tRNA ligase (Q0S1E2; by sequence model)
- Rhodococcus opacus (strain B4): thrS, Threonine--tRNA ligase (C1B4B5; by sequence model)
- Rhodopirellula baltica (strain DSM 10527 / NCIMB 13988 / SH1): thrS, Threonine--tRNA ligase (Q7UJ52; by sequence model)
- Rhodopseudomonas palustris (strain ATCC BAA-98 / CGA009): thrS, Threonine--tRNA ligase (Q6N4D3; by sequence model)
- Rhodospirillum centenum (strain ATCC 51521 / SW): thrS, Threonine--tRNA ligase (B6IV67; by sequence model)
- Rhodospirillum rubrum (strain ATCC 11170 / ATH 1.1.1 / DSM 467 / LMG 4362 / NCIMB 8255 / S1): thrS, Threonine--tRNA ligase (Q2RNL4; by sequence model)
- Rickettsia africae (strain ESF-5): thrS, Threonine--tRNA ligase (C3PMR6; by sequence model)
- Rickettsia akari (strain Hartford): thrS, Threonine--tRNA ligase (A8GML4; by sequence model)
- Rickettsia bellii (strain OSU 85-389): thrS, Threonine--tRNA ligase (A8GVV1; by sequence model)
- Rickettsia bellii (strain RML369-C): thrS, Threonine--tRNA ligase (Q1RJ48; by sequence model)
- Rickettsia canadensis (strain McKiel): thrS, Threonine--tRNA ligase (A8EXW5; by sequence model)
- Rickettsia conorii (strain ATCC VR-613 / Malish 7): thrS, Threonine--tRNA ligase (Q92IX4; by sequence model)
- Rickettsia felis (strain ATCC VR-1525 / URRWXCal2) (Rickettsia azadi): thrS, Threonine--tRNA ligase (Q4UKU3; by sequence model)
- Rickettsia peacockii (strain Rustic): thrS, Threonine--tRNA ligase (C4K0X3; by sequence model)
- Rickettsia prowazekii (strain Madrid E): thrS, Threonine--tRNA ligase (O05947; by sequence model)
- Rickettsia rickettsii (strain Sheila Smith): thrS, Threonine--tRNA ligase (A8GR83; by sequence model)
- Rickettsia typhi (strain ATCC VR-144 / Wilmington): thrS, Threonine--tRNA ligase (Q68XE8; by sequence model)
- Roseobacter denitrificans (strain ATCC 33942 / OCh 114) (Erythrobacter sp. (strain OCh 114)) (Roseobacter denitrificans): thrS, Threonine--tRNA ligase (Q168U9; by sequence model)
- Rubrobacter xylanophilus (strain DSM 9941 / JCM 11954 / NBRC 16129 / PRD-1): thrS, Threonine--tRNA ligase (Q1AWG4; by sequence model)
- Ruegeria pomeroyi (strain ATCC 700808 / DSM 15171 / DSS-3) (Silicibacter pomeroyi): thrS, Threonine--tRNA ligase (Q5LTX8; by sequence model)
- Ruegeria sp. (strain TM1040) (Silicibacter sp.): thrS, Threonine--tRNA ligase (Q1GFW2; by sequence model)
- Ruthia magnifica subsp. Calyptogena magnifica: thrS, Threonine--tRNA ligase (A1AWT6; by sequence model)
- Saccharolobus islandicus (strain L.S.2.15 / Lassen #1) (Sulfolobus islandicus): thrS-cat, Threonine--tRNA ligase catalytic subunit (C3MKT5; by sequence model)
- Saccharolobus islandicus (strain M.14.25 / Kamchatka #1) (Sulfolobus islandicus): thrS-cat, Threonine--tRNA ligase catalytic subunit (C3MUC7; by sequence model)
- Saccharolobus islandicus (strain M.16.27) (Sulfolobus islandicus): thrS-cat, Threonine--tRNA ligase catalytic subunit (C3N1B5; by sequence model)
- Saccharolobus islandicus (strain M.16.4 / Kamchatka #3) (Sulfolobus islandicus): thrS-cat, Threonine--tRNA ligase catalytic subunit (C4KKV9; by sequence model)
- Saccharolobus islandicus (strain Y.G.57.14 / Yellowstone #1) (Sulfolobus islandicus): thrS-cat, Threonine--tRNA ligase catalytic subunit (C3N9B3; by sequence model)
- Saccharolobus islandicus (strain Y.N.15.51 / Yellowstone #2) (Sulfolobus islandicus): thrS-cat, Threonine--tRNA ligase catalytic subunit (C3NMY1; by sequence model)
- Saccharolobus solfataricus (strain ATCC 35092 / DSM 1617 / JCM 11322 / P2) (Sulfolobus solfataricus): thrS-cat, Threonine--tRNA ligase catalytic subunit (Q97VW8; by sequence model)
- Saccharomyces cerevisiae (strain ATCC 204508 / S288c) (Baker's yeast): THS1, Threonine--tRNA ligase, cytoplasmic (P04801); MST1, Threonine--tRNA ligase, mitochondrial (P07236)
- Saccharophagus degradans (strain 2-40 / ATCC 43961 / DSM 17024): thrS, Threonine--tRNA ligase (Q21KE0; by sequence model)
- Salmonella agona (strain SL483): thrS, Threonine--tRNA ligase (B5F7G2; by sequence model)
- Salmonella choleraesuis (strain SC-B67): thrS, Threonine--tRNA ligase (Q57PV3; by sequence model)
- Salmonella dublin (strain CT_02021853): thrS, Threonine--tRNA ligase (B5FJA8; by sequence model)
- Salmonella enteritidis PT4 (strain P125109): thrS, Threonine--tRNA ligase (B5QVW8; by sequence model)
- Salmonella gallinarum (strain 287/91 / NCTC 13346): thrS, Threonine--tRNA ligase (B5RAX3; by sequence model)
- Salmonella heidelberg (strain SL476): thrS, Threonine--tRNA ligase (B4TGH1; by sequence model)
- Salmonella newport (strain SL254): thrS, Threonine--tRNA ligase (B4T4M8; by sequence model)
- Salmonella paratyphi A (strain AKU_12601): thrS, Threonine--tRNA ligase (B5BA42; by sequence model)
- Salmonella paratyphi A (strain ATCC 9150 / SARB42): thrS, Threonine--tRNA ligase (Q5PH96; by sequence model)
- Salmonella paratyphi B (strain ATCC BAA-1250 / SPB7): thrS, Threonine--tRNA ligase (A9N243; by sequence model)
- Salmonella paratyphi C (strain RKS4594): thrS, Threonine--tRNA ligase (C0Q647; by sequence model)
- Salmonella schwarzengrund (strain CVM19633): thrS, Threonine--tRNA ligase (B4TUF0; by sequence model)
- Salmonella typhi: thrS, Threonine--tRNA ligase (Q8Z6I2; by sequence model)
- Salmonella typhimurium (strain LT2 / SGSC1412 / ATCC 700720): thrS, Threonine--tRNA ligase (Q8ZPS9; by sequence model)
- Schizosaccharomyces pombe (strain 972 / ATCC 24843) (Fission yeast): SPAC24C9.09, Probable threonine--tRNA ligase, mitochondrial (O13969); ths1, Threonine--tRNA ligase, cytoplasmic (P87144)
- Serratia proteamaculans (strain 568): thrS, Threonine--tRNA ligase (A8GDQ5; by sequence model)
- Shewanella amazonensis (strain ATCC BAA-1098 / SB2B): thrS, Threonine--tRNA ligase (A1S6G4; by sequence model)
- Shewanella baltica (strain OS155 / ATCC BAA-1091): thrS, Threonine--tRNA ligase (A3D4I2; by sequence model)
- Shewanella baltica (strain OS185): thrS, Threonine--tRNA ligase (A6WNH2; by sequence model)
- Shewanella baltica (strain OS195): thrS, Threonine--tRNA ligase (A9L2Q9; by sequence model)
- Shewanella baltica (strain OS223): thrS, Threonine--tRNA ligase (B8EES6; by sequence model)
- Shewanella denitrificans (strain OS217 / ATCC BAA-1090 / DSM 15013): thrS, Threonine--tRNA ligase (Q12NI7; by sequence model)
- Shewanella frigidimarina (strain NCIMB 400): thrS, Threonine--tRNA ligase (Q082E1; by sequence model)
- Shewanella halifaxensis (strain HAW-EB4): thrS, Threonine--tRNA ligase (B0TT20; by sequence model)
- Shewanella loihica (strain ATCC BAA-1088 / PV-4): thrS, Threonine--tRNA ligase (A3QEK0; by sequence model)
- Shewanella oneidensis (strain ATCC 700550 / JCM 31522 / CIP 106686 / LMG 19005 / NCIMB 14063 / MR-1): thrS, Threonine--tRNA ligase (Q8EER9; by sequence model)
- Shewanella pealeana (strain ATCC 700345 / ANG-SQ1): thrS, Threonine--tRNA ligase (A8H4U6; by sequence model)
- Shewanella piezotolerans (strain WP3 / JCM 13877): thrS, Threonine--tRNA ligase (B8CME8; by sequence model)
- Shewanella putrefaciens (strain CN-32 / ATCC BAA-453): thrS, Threonine--tRNA ligase (A4Y706; by sequence model)
- Shewanella sediminis (strain HAW-EB3): thrS, Threonine--tRNA ligase (A8FV56; by sequence model)
- Shewanella sp. (strain ANA-3): thrS, Threonine--tRNA ligase (A0KWV4; by sequence model)
- Shewanella sp. (strain MR-4): thrS, Threonine--tRNA ligase (Q0HIT9; by sequence model)
- Shewanella sp. (strain MR-7): thrS, Threonine--tRNA ligase (Q0HV45; by sequence model)
- Shewanella sp. (strain W3-18-1): thrS, Threonine--tRNA ligase (A1RJI3; by sequence model)
- Shewanella woodyi (strain ATCC 51908 / MS32): thrS, Threonine--tRNA ligase (B1KG61; by sequence model)
- Shigella boydii serotype 18 (strain CDC 3083-94 / BS512): thrS, Threonine--tRNA ligase (B2U397; by sequence model)
- Shigella boydii serotype 4 (strain Sb227): thrS, Threonine--tRNA ligase (Q321L0; by sequence model)
- Shigella dysenteriae serotype 1 (strain Sd197): thrS, Threonine--tRNA ligase (Q32FI0; by sequence model)
- Shigella flexneri: thrS, Threonine--tRNA ligase (P0A8M5; by sequence model)
- Shigella flexneri serotype 5b (strain 8401): thrS, Threonine--tRNA ligase (Q0T4S9; by sequence model)
- Shigella sonnei (strain Ss046): thrS, Threonine--tRNA ligase (Q3Z267; by sequence model)
- Sinorhizobium fredii (strain NBRC 101917 / NGR234): thrS, Threonine--tRNA ligase (C3MB49; by sequence model)
- Sinorhizobium medicae (strain WSM419) (Ensifer medicae): thrS, Threonine--tRNA ligase (A6U8C7; by sequence model)
- Sodalis glossinidius (strain morsitans): thrS, Threonine--tRNA ligase (Q2NT31; by sequence model)
- Solidesulfovibrio magneticus (strain ATCC 700980 / DSM 13731 / RS-1) (Desulfovibrio magneticus): thrS, Threonine--tRNA ligase (C4XL11; by sequence model)
- Sphingopyxis alaskensis (strain DSM 13593 / LMG 18877 / RB2256) (Sphingomonas alaskensis): thrS, Threonine--tRNA ligase (Q1GVA9; by sequence model)
- Staphylococcus aureus (strain COL): thrS, Threonine--tRNA ligase (Q5HF90; by sequence model)
- Staphylococcus aureus (strain JH1): thrS, Threonine--tRNA ligase (A6U2F0; by sequence model)
- Staphylococcus aureus (strain JH9): thrS, Threonine--tRNA ligase (A5ITK7; by sequence model)
- Staphylococcus aureus (strain MRSA252): thrS, Threonine--tRNA ligase (Q6GG23; by sequence model)
- Staphylococcus aureus (strain MSSA476): thrS, Threonine--tRNA ligase (Q6G8P3; by sequence model)
- Staphylococcus aureus (strain MW2): thrS, Threonine--tRNA ligase (Q8NW68; by sequence model)
- Staphylococcus aureus (strain Mu3 / ATCC 700698): thrS, Threonine--tRNA ligase (A7X3A6; by sequence model)
- Staphylococcus aureus (strain Mu50 / ATCC 700699): thrS, Threonine--tRNA ligase (P67584; by sequence model)
- Staphylococcus aureus (strain N315): thrS, Threonine--tRNA ligase (P67585; by sequence model)
- Staphylococcus aureus (strain NCTC 8325 / PS 47): thrS, Threonine--tRNA ligase (Q2FXP7; by sequence model)
- Staphylococcus aureus (strain Newman): thrS, Threonine--tRNA ligase (A6QHL6; by sequence model)
- Staphylococcus aureus (strain USA300 / TCH1516): thrS, Threonine--tRNA ligase (A8Z2J8; by sequence model)
- Staphylococcus aureus (strain USA300): thrS, Threonine--tRNA ligase (Q2FG54; by sequence model)
- Staphylococcus aureus (strain bovine RF122 / ET3-1): thrS, Threonine--tRNA ligase (Q2YTA7; by sequence model)
- Staphylococcus carnosus (strain TM300): thrS, Threonine--tRNA ligase (B9DNC9; by sequence model)
- Staphylococcus epidermidis (strain ATCC 12228 / FDA PCI 1200): thrS, Threonine--tRNA ligase (Q8CS74; by sequence model)
- Staphylococcus epidermidis (strain ATCC 35984 / DSM 28319 / BCRC 17069 / CCUG 31568 / BM 3577 / RP62A): thrS, Threonine--tRNA ligase (Q5HNM1; by sequence model)
- Staphylococcus saprophyticus subsp. saprophyticus (strain ATCC 15305 / DSM 20229 / NCIMB 8711 / NCTC 7292 / S-41): thrS, Threonine--tRNA ligase (Q49YB4; by sequence model)
- Staphylothermus marinus (strain ATCC 43588 / DSM 3639 / JCM 9404 / F1): thrS, Threonine--tRNA ligase (A3DN67; by sequence model)
- Stenotrophomonas maltophilia (strain K279a): thrS, Threonine--tRNA ligase (B2FN79; by sequence model)
- Stenotrophomonas maltophilia (strain R551-3): thrS, Threonine--tRNA ligase (B4SQH4; by sequence model)
- Streptococcus agalactiae serotype III (strain NEM316): thrS, Threonine--tRNA ligase (Q8E693; by sequence model)
- Streptococcus agalactiae serotype Ia (strain ATCC 27591 / A909 / CDC SS700): thrS, Threonine--tRNA ligase (Q3K1Z4; by sequence model)
- Streptococcus agalactiae serotype V (strain ATCC BAA-611 / 2603 V/R): thrS, Threonine--tRNA ligase (Q8E0L9; by sequence model)
- Streptococcus equi subsp. zooepidemicus (strain H70): thrS, Threonine--tRNA ligase (C0MCN7; by sequence model)
- Streptococcus gordonii (strain Challis / ATCC 35105 / BCRC 15272 / CH1 / DL1 / V288): thrS, Threonine--tRNA ligase (A8AWB7; by sequence model)
- Streptococcus mutans serotype c (strain ATCC 700610 / UA159): thrS, Threonine--tRNA ligase (Q8DT12; by sequence model)
- Streptococcus pneumoniae (strain 70585): thrS, Threonine--tRNA ligase (C1C8M1; by sequence model)
- Streptococcus pneumoniae (strain ATCC 700669 / Spain 23F-1): thrS, Threonine--tRNA ligase (B8ZM32; by sequence model)
- Streptococcus pneumoniae (strain ATCC BAA-255 / R6): thrS, Threonine--tRNA ligase (Q8DNX8; by sequence model)
- Streptococcus pneumoniae (strain Hungary19A-6): thrS, Threonine--tRNA ligase (B1I703; by sequence model)
- Streptococcus pneumoniae (strain JJA): thrS, Threonine--tRNA ligase (C1CFK0; by sequence model)
- Streptococcus pneumoniae (strain P1031): thrS, Threonine--tRNA ligase (C1CLX1; by sequence model)
- Streptococcus pneumoniae (strain Taiwan19F-14): thrS, Threonine--tRNA ligase (C1CSP6; by sequence model)
- Streptococcus pneumoniae serotype 19F (strain G54): thrS, Threonine--tRNA ligase (B5E6Q8; by sequence model)
- Streptococcus pneumoniae serotype 2 (strain D39 / NCTC 7466): thrS, Threonine--tRNA ligase (Q04JD7; by sequence model)
- Streptococcus pneumoniae serotype 4 (strain ATCC BAA-334 / TIGR4): thrS, Threonine--tRNA ligase (Q97PI4; by sequence model)
- Streptococcus pyogenes serotype M1: thrS, Threonine--tRNA ligase (Q9A115; by sequence model)
- Streptococcus pyogenes serotype M12 (strain MGAS2096): thrS, Threonine--tRNA ligase (Q1JD10; by sequence model)
- Streptococcus pyogenes serotype M12 (strain MGAS9429): thrS, Threonine--tRNA ligase (Q1JMY5; by sequence model)
- Streptococcus pyogenes serotype M18 (strain MGAS8232): thrS, Threonine--tRNA ligase (Q8P234; by sequence model)
- Streptococcus pyogenes serotype M2 (strain MGAS10270): thrS, Threonine--tRNA ligase (Q1JI30; by sequence model)
- Streptococcus pyogenes serotype M28 (strain MGAS6180): thrS, Threonine--tRNA ligase (Q48US7; by sequence model)
- Streptococcus pyogenes serotype M3 (strain ATCC BAA-595 / MGAS315): thrS, Threonine--tRNA ligase (P0DG58; by sequence model)
- Streptococcus pyogenes serotype M3 (strain SSI-1): thrS, Threonine--tRNA ligase (P0DG59; by sequence model)
- Streptococcus pyogenes serotype M4 (strain MGAS10750): thrS, Threonine--tRNA ligase (Q1J7X1; by sequence model)
- Streptococcus pyogenes serotype M49 (strain NZ131): thrS, Threonine--tRNA ligase (B5XKA6; by sequence model)
- Streptococcus pyogenes serotype M5 (strain Manfredo): thrS, Threonine--tRNA ligase (A2RFY5; by sequence model)
- Streptococcus pyogenes serotype M6 (strain ATCC BAA-946 / MGAS10394): thrS, Threonine--tRNA ligase (Q5XDC4; by sequence model)
- Streptococcus sanguinis (strain SK36): thrS, Threonine--tRNA ligase (A3CP56; by sequence model)
- Streptococcus suis (strain 05ZYH33): thrS, Threonine--tRNA ligase (A4VW43; by sequence model)
- Streptococcus suis (strain 98HAH33): thrS, Threonine--tRNA ligase (A4W2F0; by sequence model)
- Streptococcus thermophilus (strain ATCC BAA-250 / LMG 18311): thrS, Threonine--tRNA ligase (Q5M5B9; by sequence model)
- Streptococcus thermophilus (strain ATCC BAA-491 / LMD-9): thrS, Threonine--tRNA ligase (Q03LP1; by sequence model)
- Streptococcus thermophilus (strain CNRZ 1066): thrS, Threonine--tRNA ligase (Q5M0T3; by sequence model)
- Streptococcus uberis (strain ATCC BAA-854 / 0140J): thrS, Threonine--tRNA ligase (B9DU13; by sequence model)
- Streptomyces avermitilis (strain ATCC 31267 / DSM 46492 / JCM 5070 / NBRC 14893 / NCIMB 12804 / NRRL 8165 / MA-4680): thrS, Threonine--tRNA ligase (Q827U8; by sequence model)
- Streptomyces coelicolor (strain ATCC BAA-471 / A3(2) / M145): thrS, Threonine--tRNA ligase (Q9L278; by sequence model)
- Streptomyces griseus subsp. griseus (strain JCM 4626 / CBS 651.72 / NBRC 13350 / KCC S-0626 / ISP 5235): thrS, Threonine--tRNA ligase (B1W3F0; by sequence model)
- Stutzerimonas stutzeri (strain A1501) (Pseudomonas stutzeri): thrS, Threonine--tRNA ligase (A4VM22; by sequence model)
- Sulfolobus acidocaldarius (strain ATCC 33909 / DSM 639 / JCM 8929 / NBRC 15157 / NCIMB 11770): thrS-cat, Threonine--tRNA ligase catalytic subunit (Q4J9C4; by sequence model)
- Sulfurihydrogenibium sp. (strain YO3AOP1): thrS, Threonine--tRNA ligase (B2V6M2; by sequence model)
- Sulfurisphaera tokodaii (strain DSM 16993 / JCM 10545 / NBRC 100140 / 7) (Sulfolobus tokodaii): thrS-cat, Threonine--tRNA ligase catalytic subunit (Q973C8; by sequence model)
- Sulfurovum sp. (strain NBC37-1): thrS, Threonine--tRNA ligase (A6QD00; by sequence model)
- Symbiobacterium thermophilum (strain DSM 24528 / JCM 14929 / IAM 14863 / T): thrS, Threonine--tRNA ligase (Q67LA3; by sequence model)
- Synechococcus elongatus (strain ATCC 33912 / PCC 7942 / FACHB-805) (Anacystis nidulans R2): thrS, Threonine--tRNA ligase (Q31JY3; by sequence model)
- Synechococcus sp. (strain ATCC 27144 / PCC 6301 / SAUG 1402/1) (Anacystis nidulans): thrS, Threonine--tRNA ligase (Q5N1X6; by sequence model)
- Synechococcus sp. (strain CC9311): thrS, Threonine--tRNA ligase (Q0I902; by sequence model)
- Synechococcus sp. (strain CC9605): thrS, Threonine--tRNA ligase (Q3AKU0; by sequence model)
- Synechococcus sp. (strain CC9902): thrS, Threonine--tRNA ligase (Q3AYC6; by sequence model)
- Synechococcus sp. (strain WH7803): thrS, Threonine--tRNA ligase (A5GJT7; by sequence model)
- Synechocystis sp. (strain ATCC 27184 / PCC 6803 / Kazusa): thrS, Threonine--tRNA ligase (Q55806; by sequence model)
- Syntrophomonas wolfei subsp. wolfei (strain DSM 2245B / Goettingen): thrS, Threonine--tRNA ligase (Q0AY05; by sequence model)
- Syntrophotalea carbinolica (strain DSM 2380 / NBRC 103641 / GraBd1) (Pelobacter carbinolicus): thrS, Threonine--tRNA ligase (Q3A4P3; by sequence model)
- Teredinibacter turnerae (strain ATCC 39867 / T7901): thrS, Threonine--tRNA ligase (C5BSQ1; by sequence model)
- Thermobifida fusca (strain YX): thrS, Threonine--tRNA ligase (Q47N28; by sequence model)
- Thermococcus gammatolerans (strain DSM 15229 / JCM 11827 / EJ3): thrS, Threonine--tRNA ligase (C5A5J8; by sequence model)
- Thermococcus kodakarensis (strain ATCC BAA-918 / JCM 12380 / KOD1) (Pyrococcus kodakaraensis (strain KOD1)): thrS, Threonine--tRNA ligase (Q5JGC8; by sequence model)
- Thermococcus onnurineus (strain NA1): thrS, Threonine--tRNA ligase (B6YTH4; by sequence model)
- Thermococcus sibiricus (strain DSM 12597 / MM 739): thrS, Threonine--tRNA ligase (C6A1R1; by sequence model)
- Thermofilum pendens (strain DSM 2475 / Hrk 5): thrS, Threonine--tRNA ligase (A1RY76; by sequence model)
- Thermoplasma acidophilum (strain ATCC 25905 / DSM 1728 / JCM 9062 / NBRC 15155 / AMRC-C165): thrS, Threonine--tRNA ligase (Q9HL99; by sequence model)
- Thermoplasma volcanium (strain ATCC 51530 / DSM 4299 / JCM 9571 / NBRC 15438 / GSS1): thrS, Threonine--tRNA ligase (Q978W0; by sequence model)
- Thermosynechococcus vestitus (strain NIES-2133 / IAM M-273 / BP-1): thrS, Threonine--tRNA ligase (Q8DGW0; by sequence model)
- Thermotoga maritima (strain ATCC 43589 / DSM 3109 / JCM 10099 / NBRC 100826 / MSB8): thrS, Threonine--tRNA ligase (Q9WZJ9; by sequence model)
- Thermotoga neapolitana (strain ATCC 49049 / DSM 4359 / NBRC 107923 / NS-E): thrS, Threonine--tRNA ligase (B9KAN7; by sequence model)
- Thermotoga petrophila (strain ATCC BAA-488 / DSM 13995 / JCM 10881 / RKU-1): thrS, Threonine--tRNA ligase (A5IJ45; by sequence model)
- Thermotoga sp. (strain RQ2): thrS, Threonine--tRNA ligase (B1L7W6; by sequence model)
- Thermus thermophilus (strain ATCC 27634 / DSM 579 / HB8): thrS, Threonine--tRNA ligase (P56881; by sequence model)
- Thermus thermophilus (strain ATCC BAA-163 / DSM 7039 / HB27): thrS, Threonine--tRNA ligase (Q72HH1; by sequence model)
- Thioalkalivibrio sulfidiphilus (strain HL-EbGR7): thrS, Threonine--tRNA ligase (B8GRI1; by sequence model)
- Thiobacillus denitrificans (strain ATCC 25259 / T1): thrS, Threonine--tRNA ligase (Q3SK34; by sequence model)
- Tolumonas auensis (strain DSM 9187 / NBRC 110442 / TA 4): thrS, Threonine--tRNA ligase (C4LFH3; by sequence model)
- Treponema denticola (strain ATCC 35405 / DSM 14222 / CIP 103919 / JCM 8153 / KCTC 15104): thrS, Threonine--tRNA ligase (Q73NR2; by sequence model)
- Treponema pallidum (strain DSM 117211 / Nichols): thrS, Threonine--tRNA ligase (O83809; by sequence model)
- Treponema pallidum subsp. pallidum (strain SS14): thrS, Threonine--tRNA ligase (B2S475; by sequence model)
- Tropheryma whipplei (strain TW08/27) (Whipple's bacillus): thrS, Threonine--tRNA ligase (Q83HM3; by sequence model)
- Tropheryma whipplei (strain Twist) (Whipple's bacillus): thrS, Threonine--tRNA ligase (Q83GK5; by sequence model)
- Ureaplasma parvum serovar 3 (strain ATCC 27815 / 27 / NCTC 11736): thrS, Threonine--tRNA ligase (B1AJH5; by sequence model)
- Ureaplasma parvum serovar 3 (strain ATCC 700970): thrS, Threonine--tRNA ligase (Q9PPV6; by sequence model)
- Ureaplasma urealyticum serovar 10 (strain ATCC 33699 / Western): thrS, Threonine--tRNA ligase (B5ZC42; by sequence model)
- Variovorax paradoxus (strain S110): thrS, Threonine--tRNA ligase (C5CUU2; by sequence model)
- Verminephrobacter eiseniae (strain EF01-2): thrS, Threonine--tRNA ligase (A1WMG5; by sequence model)
- Vesicomyosocius okutanii subsp. Calyptogena okutanii (strain HA): thrS, Threonine--tRNA ligase (A5CWF9; by sequence model)
- Vibrio campbellii (strain ATCC BAA-1116): thrS, Threonine--tRNA ligase (A7N009; by sequence model)
- Vibrio cholerae serotype O1 (strain ATCC 39315 / El Tor Inaba N16961): thrS, Threonine--tRNA ligase (Q9KMN7; by sequence model)
- Vibrio cholerae serotype O1 (strain ATCC 39541 / Classical Ogawa 395 / O395): thrS, Threonine--tRNA ligase (A5EZ18; by sequence model)
- Vibrio cholerae serotype O1 (strain M66-2): thrS, Threonine--tRNA ligase (C3LUV8; by sequence model)
- Vibrio parahaemolyticus serotype O3:K6 (strain RIMD 2210633): thrS, Threonine--tRNA ligase (Q87Q70; by sequence model)
- Vibrio vulnificus (strain CMCP6): thrS, Threonine--tRNA ligase (Q8DA13; by sequence model)
- Vibrio vulnificus (strain YJ016): thrS, Threonine--tRNA ligase (Q7MK65; by sequence model)
- Wigglesworthia glossinidia brevipalpis: thrS, Threonine--tRNA ligase (Q8D3C0; by sequence model)
- Wolbachia pipientis subsp. Culex pipiens (strain wPip): thrS, Threonine--tRNA ligase (B3CMJ4; by sequence model)
- Wolbachia pipientis wMel: thrS, Threonine--tRNA ligase (Q73GH6; by sequence model)
- Wolbachia sp. subsp. Brugia malayi (strain TRS): thrS, Threonine--tRNA ligase (Q5GSG4; by sequence model)
- Wolbachia sp. subsp. Drosophila simulans (strain wRi): thrS, Threonine--tRNA ligase (C0R403; by sequence model)
- Xanthomonas campestris pv. campestris (strain 8004): thrS, Threonine--tRNA ligase (Q4UW57; by sequence model)
- Xanthomonas campestris pv. campestris (strain ATCC 33913 / DSM 3586 / NCPPB 528 / LMG 568 / P 25): thrS, Threonine--tRNA ligase (Q8P7Z2; by sequence model)
- Xanthomonas campestris pv. campestris (strain B100): thrS, Threonine--tRNA ligase (B0RRG9; by sequence model)
- Xanthomonas citri pv. citri (strain 306): thrS, Threonine--tRNA ligase (Q8PJE1; by sequence model)
- Xanthomonas euvesicatoria pv. vesicatoria (strain 85-10) (Xanthomonas campestris pv. vesicatoria): thrS, Threonine--tRNA ligase (Q3BRT7; by sequence model)
- Xanthomonas oryzae pv. oryzae (strain KACC10331 / KXO85): thrS, Threonine--tRNA ligase (Q5GXY0; by sequence model)
- Xanthomonas oryzae pv. oryzae (strain MAFF 311018): thrS, Threonine--tRNA ligase (Q2P0Z5; by sequence model)
- Xenopus tropicalis (Western clawed frog) (Silurana tropicalis): tars3, Threonine--tRNA ligase 2, cytoplasmic (Q0V9S0; by similarity)
- Xylella fastidiosa (strain 9a5c): thrS, Threonine--tRNA ligase (Q9PFE2; by sequence model)
- Xylella fastidiosa (strain M12): thrS, Threonine--tRNA ligase (B0U5E3; by sequence model)
- Xylella fastidiosa (strain M23): thrS, Threonine--tRNA ligase (B2I9P8; by sequence model)
- Xylella fastidiosa (strain Temecula1 / ATCC 700964): thrS, Threonine--tRNA ligase (Q87AB2; by sequence model)
- Yersinia enterocolitica serotype O:8 / biotype 1B (strain NCTC 13174 / 8081): thrS, Threonine--tRNA ligase (A1JMJ9; by sequence model)
- Yersinia pestis: thrS, Threonine--tRNA ligase (Q8ZDW5; by sequence model)
- Yersinia pestis (strain Pestoides F): thrS, Threonine--tRNA ligase (A4TIL1; by sequence model)
- Yersinia pestis bv. Antiqua (strain Angola): thrS, Threonine--tRNA ligase (A9R0A8; by sequence model)
- Yersinia pestis bv. Antiqua (strain Antiqua): thrS, Threonine--tRNA ligase (Q1C728; by sequence model)
- Yersinia pestis bv. Antiqua (strain Nepal516): thrS, Threonine--tRNA ligase (Q1CIG3; by sequence model)
- Yersinia pseudotuberculosis serotype I (strain IP32953): thrS, Threonine--tRNA ligase (Q669Z0; by sequence model)
- Yersinia pseudotuberculosis serotype IB (strain PB1/+): thrS, Threonine--tRNA ligase (B2K668; by sequence model)
- Yersinia pseudotuberculosis serotype O:1b (strain IP 31758): thrS, Threonine--tRNA ligase (A7FHG1; by sequence model)
- Yersinia pseudotuberculosis serotype O:3 (strain YPIII): thrS, Threonine--tRNA ligase (B1JJ17; by sequence model)
- Zymomonas mobilis subsp. mobilis (strain ATCC 31821 / ZM4 / CP4): thrS, Threonine--tRNA ligase (Q5NPH1; by sequence model)

Literature: PMID:13792726, PMID:18997014, PMID:10881191, PMID:13715350, PMID:10319817, PMID:10966471
